Ortholog: Orthopoxvirus protein A26
KEGG ortholog K25071
Symbol: A26L

Pathways:
  Virion - Orthopoxvirus (map03268)

Functional classification:
  KEGG Orthology (KO) > Brite Hierarchies > Viral protein families > Viral proteins
  Viral proteins > dsDNA viruses > Poxviridae
  Virus entry [br03220.html] > Viral entry protein - human receptor protein interactions

References:
  Amegadzie BY et al. Identification, sequence, and expression of the gene encoding a Mr 35,000 subunit of the vaccinia virus DNA-dependent RNA polymerase. J Biol Chem 266:13712-8 (1991) PMID:1856205
  Chang SJ et al. Vaccinia virus A25 and A26 proteins are fusion suppressors for mature virions and determine strain-specific virus entry pathways into HeLa, CHO-K1, and L cells. J Virol 84:8422-32 (2010) doi:10.1128/JVI.00599-10
